Regulated operon: tlpB
Species: Bacillus subtilis 168
Database: DBTBS 4.1

Genes
Genes Synonyms Direction Genome position Function COG ID
tlpB
- 3204067..3206055 COG0840NT

Operon evidence: Genome analysis
Reference: Hanlon DW & Ordal GW (1994)

Promoters

Binding factor Regulation Location Absolute position Binding seq.(cis-element) Experimental evidence
SigD Promoter ND 3206076..3206122 TTTTTTATTAAACCTTTTATCCTAGTTTGACGATATTAGATTTATCT Hanlon DW & Ordal GW (1994): HM

Terminator

Terminator sequence Absolute position Position from stop codon Free energy [kcal/mol] Downstream of
AGAAAGCGGCATATCTGCTGCTTTCTTTTTTTGTTA
     >>>>>>    <<<<<<
3204039..3204054
13..28
-9.8
tlpB
